One subsystem of iEcE24377_1341, a genome-scale metabolic model of Escherichia coli O139:H28 str. E24377A: 2 reactions and 4 genes.

reaction | equation | compartment | EC | gene rule | PMID
6 aminopenicillanic acid transport via outer membrane porin | 6 Aminopenicillanic acid [extracellular space] ⇌ 6 Aminopenicillanic acid [periplasm] | several | - | phoE or ompF or ompN or ompC | -
Penicillin transport via outer membrane porin | Penicillin G [extracellular space] ⇌ Penicillin G [periplasm] | several | - | phoE or ompF or ompN or ompC | -

Genes: phoE, ompF, ompN, ompC

Subsystem: penicillin breakdown